One subsystem of Published model iCB925, a genome-scale metabolic model of an organism that the file does not name: 1 reaction and 1 gene.
The model file names no subsystems; reactions are grouped by the subsystem or pathway that their identifiers have in BiGG, VMH, KEGG or MetaCyc, so a group may be only a fragment of its pathway.

1. Spermine synthase, EC 2.5.1.16, 2.5.1.22
   5mta + h + sprm -> ametam + spmd  (cytoplasm)
   Genes: Cbei_4410

Subsystem: Urea cycle/amino group metabolism